Organism: Mus musculus
Source: PhosphoSitePlus regulatory sites

Modified sites with a known effect (2):
- S225 phosphorylation: VASKRPAsTLVQKGP | function: intracellular localization; protein conformation; enzymatic activity, induced | PMID 19729605; 33865856
- S373 phosphorylation: DAPSGRDsRRGPPPE | function: enzymatic activity, inhibited | PMID 26642194

Protein: Sphk1 (sphingosine kinase 1)
Protein type: ACETYLTRANSFERASE; Acetyltransferase; EC 2.3.1.-; EC 2.7.1.91; Kinase, lipid; Lipid Metabolism - sphingolipid
UniProt: Q8CI15
